Reaction: H2O + Fenpropathrin <-> Cyanide + 3-Phenoxybenzaldehyde + 2,2,3,3-Tetramethylcyclopropanecarboxylate (SABIO-RK)

Rhodopseudomonas palustris: pyrethroid hydrolase (EC 3.1.1.88).
  Fenpropathrin + H2O => 2,2,3,3-Tetramethylcyclopropanecarboxylate + 3-Phenoxybenzaldehyde + Cyanide; rate law Michaelis-Menten; recombinant; Vmax 0.0153 to 0.0004167 katal g^-1, concentration(Fenpropathrin) 0.01 to 0.05 mg/ml, Km(Fenpropathrin) 0.000734 to 1.3e-05 M
Sphingobium wenxiniae: pyrethroid hydrolase (EC 3.1.1.88).
  H2O + Fenpropathrin => 3-Phenoxybenzaldehyde + Cyanide + 2,2,3,3-Tetramethylcyclopropanecarboxylate; rate law Michaelis-Menten; recombinant; pH 7.5, 37 °C; Km(Fenpropathrin) 1.06e-07 ± 5e-09 M, kcat/Km(Fenpropathrin) 2.467e+07 ± 1.13e+06 M^-1 s^-1, kcat 2.61 ± 0.12 s^-1